alpha-naphthoflavone
Danio rerio, Comparative Toxicogenomics Database, MeSH C011512

Alpha-naphthoflavone results in increased expression of mRNA:
- cyp1b1, cyp1c1, cyp1c2, ptgs1, ptgs2a, ptgs2b (PMID 19403181)
- abcc1 (PMID 25183031)
- cyp1a (PMID 20615557)

Alpha-naphthoflavone results in decreased expression of mRNA:
- cyp1b1 (PMID 19403181)

Interactions in context:
- [alpha-naphthoflavone co-treated with cadmium sulfate] results in decreased expression of ABCC1 mRNA (PMID 25183031)
- alpha-naphthoflavone inhibits the reaction [cadmium sulfate results in decreased expression of CYP1A mRNA] (PMID 25183031)
- alpha-naphthoflavone promotes the reaction [Benzo(a)pyrene results in increased expression of CYP1A mRNA] (PMID 20615557)
- alpha-naphthoflavone promotes the reaction [Tetrachlorodibenzodioxin results in increased expression of CYP1A mRNA] (PMID 20615557)
- cadmium sulfate inhibits the reaction [alpha-naphthoflavone results in increased expression of CYP1A mRNA] (PMID 25183031)
- alpha-naphthoflavone inhibits the reaction [Benzo(a)pyrene results in increased expression of CYP1B1 mRNA] (PMID 19403181)
- alpha-naphthoflavone inhibits the reaction [Tetrachlorodibenzodioxin results in increased expression of CYP1B1 mRNA] (PMID 19403181)
- alpha-naphthoflavone inhibits the reaction [Benzo(a)pyrene results in increased expression of CYP1C1 mRNA] (PMID 20615557)
- alpha-naphthoflavone inhibits the reaction [Tetrachlorodibenzodioxin results in increased expression of CYP1C1 mRNA] (PMID 19403181)
- alpha-naphthoflavone promotes the reaction [Tetrachlorodibenzodioxin results in increased expression of CYP1C1 mRNA] (PMID 20615557)
- [Tetrachlorodibenzodioxin co-treated with alpha-naphthoflavone] results in increased expression of CYP1C1 mRNA (PMID 20615557)
- [Benzo(a)pyrene co-treated with alpha-naphthoflavone] results in decreased expression of CYP1C2 mRNA (PMID 20615557)
- alpha-naphthoflavone inhibits the reaction [Tetrachlorodibenzodioxin results in increased expression of FOXF2A mRNA] (PMID 20055451)
- [beta-Naphthoflavone co-treated with alpha-naphthoflavone] results in increased expression of GCLC mRNA (PMID 19233942)
- [beta-Naphthoflavone co-treated with alpha-naphthoflavone] results in increased expression of GPX1 mRNA (PMID 19233942)
- [beta-Naphthoflavone co-treated with alpha-naphthoflavone] results in increased expression of GSTP1 mRNA (PMID 19233942)
- NFE2L2A protein affects the susceptibility to [beta-Naphthoflavone co-treated with alpha-naphthoflavone] (PMID 19233942)
- alpha-naphthoflavone inhibits the reaction [Tetrachlorodibenzodioxin results in increased expression of PTGS2A mRNA] (PMID 19403181)
- alpha-naphthoflavone inhibits the reaction [Benzo(a)pyrene results in increased expression of PTGS2B mRNA] (PMID 19403181)
- alpha-naphthoflavone inhibits the reaction [Tetrachlorodibenzodioxin results in increased expression of PTGS2B mRNA] (PMID 19403181)
- alpha-naphthoflavone promotes the reaction [Benzo(a)pyrene results in decreased expression of PTGS2B mRNA] (PMID 20615557)
- [beta-Naphthoflavone co-treated with alpha-naphthoflavone] results in increased expression of SOD1 mRNA (PMID 19233942)
- [beta-Naphthoflavone co-treated with alpha-naphthoflavone] results in increased expression of SOD2 mRNA (PMID 19233942)

Effects on cell and tissue processes:
- alpha-naphthoflavone results in increased chemosensory behavior (PMID 29499247)
- alpha-naphthoflavone results in increased detection of oxidative stress, in Embryonic Structures (PMID 25183031)
- alpha-naphthoflavone results in decreased embryonic morphogenesis, in Embryo, Nonmammalian (PMID 27492224)
- alpha-naphthoflavone results in decreased glutathione biosynthetic process, in Embryonic Structures (PMID 25183031)
- alpha-naphthoflavone affects hatching, in Ovum (PMID 25183031)
- alpha-naphthoflavone results in increased positive regulation of locomotion involved in locomotory behavior (PMID 29499247)
- alpha-naphthoflavone promotes the reaction [cadmium sulfate results in decreased superoxide dismutase activity], in Embryonic Structures (PMID 25183031)
- alpha-naphthoflavone results in decreased superoxide dismutase activity, in Embryonic Structures (PMID 25183031)
- cadmium sulfate promotes the reaction [alpha-naphthoflavone results in decreased superoxide dismutase activity], in Embryonic Structures (PMID 25183031)
